MNXR156223: CDP-ethanolamine: diacylglycerol ethanolamine phosphotransferase (16:1(9Z)/18:3(6Z,9Z,12Z))

Reaction: 1,2-Diacyl-sn-glycerol(16:1(9Z)/18:3(6Z,9Z,12Z)) (MNXM1091527) + CDP-ethanolamine (MNXM1103456) = Phosphatidylethanolamine(16:1(9Z)/18:3(6Z,9Z,12Z)) (MNXM1093861) + CMP (MNXM1103302)
Not balanced or not checked.

The same reaction in each source database:
- BiGG ETHAPT_HDE_GLNA_c (CDP-ethanolamine: diacylglycerol ethanolamine phosphotransferase (16:1(9Z)/18:3(6Z,9Z,12Z))): CMP C9H12N3O8P + H+ + Phosphatidylethanolamine(16:1(9Z)/18:3(6Z,9Z,12Z)) = CDPethanolamine C11H19N4O11P2 + 1,2-Diacyl-sn-glycerol(16:1(9Z)/18:3(6Z,9Z,12Z))
